One subsystem of OptFlux repository model iAbaylyiV4, a genome-scale metabolic model of Acinetobacter baylyi ADP1: 1 reaction and 1 gene.
The model file names no subsystems; reactions are grouped by the subsystem or pathway that their identifiers have in BiGG, VMH, KEGG or MetaCyc, so a group may be only a fragment of its pathway.

1. pantothenate kinase
   pantothenate + atp <-> 4'-phosphopantothenate + adp  (cytosol)
   Genes: ACIAD_RS03880 [ACIAD0840]

Subsystem: superpathway of coenzyme A biosynthesis III (mammals)